# CAK

Organism: Schizosaccharomyces pombe
Source: iPTMnet
Note: the organism is that of the substrates

Substrates (phosphorylation sites) (1):
- mcs6 (transcription factor TFIIH associated cyclin-dependent protein kinase Mcs6): S165 (UniProt); PMID 18257517
